Organism: Homo sapiens
Source: TRRUST v2
Content: regulatory links found by sentence-based text mining and checked by hand

Repressed targets (3):
- BRCA2 (BRCA2 DNA repair associated): PMID 18765668
- CLDN7 (claudin 7): PMID 19277896
- BRCA1 (BRCA1 DNA repair associated): PMID 20818429

Targets, direction not stated (1):
- KRT18 (keratin 18): PMID 15831101

Transcription factor: CTBP1 (C-terminal binding protein 1)
